cytoplasmic vesicles
Organism: Homo sapiens
Source: LOCATE, location

Members (46):
- AP3D1, AQP6, ATP6AP1, AVPR1B, BIRC6, CACNA1F, CDC23, CORO7, DNAJC5, DRD3, EDAR, EHD1, ELANE, FGFR2, FRAS1, GGA1, GLOD4, GOT1L1, GRIK5, GRM1, ICA1, IFNB1, KIF20A, MCOLN3, NBEA, NPC1, P2RX4, PAM16, PLD2, PLPP2, PTCH2, PTPN9, RAB3D, REEP6, RIN3, RNF5, SCNN1B, SLC22A1, SLC30A7, SLC6A5, TP53INP2, TRAF7, TRHR, TRPV5, VPS41, VPS54